MNXR154214: Transport of Acetyl-Lysine, Extracellular

Reaction: N-acetyl-L-lysine [side 1] = N-acetyl-L-lysine [side 2]
Mass and charge balanced. Transport between compartments.

The same reaction in each source database:
- BiGG ACLYSt (Transport of Acetyl-Lysine, Extracellular): Acetyl-L-Lysine [extracellular] = Acetyl-L-Lysine [cytosol]
- BiGG ACLYStm (Intracellular Transport of Acetyl-Lysine): Acetyl-L-Lysine [cytosol] = Acetyl-L-Lysine [mitochondrion]
- BiGG EX_aclys_e (Exchange of Acetyl-Lysine): Acetyl-L-Lysine [model boundary] = Acetyl-L-Lysine [extracellular]
- VMH ACLYSt: N2-Acetyl-L-lysine [cytosol] => N2-Acetyl-L-lysine [extracellular]
- VMH ACLYStm: N2-Acetyl-L-lysine [mitochondrion] => N2-Acetyl-L-lysine [cytosol]
